Organism: Pseudomonas putida (strain ATCC 700007 / DSM 6899 / JCM 31910 / BCRC 17059 / LMG 24140 / F1)

Member: 7-cyano-7-deazaguanine synthase, gene queC (Pput_1255), UniProt A5VZV6, EC 6.3.4.20
  7-carboxy-7-carbaguanine + NH4(+) + 2 ATP => 7-cyano-7-carbaguanine + 2 AMP + 2 diphosphate + 2 H(+) [RHEA:27982]
  7-carboxy-7-carbaguanine + ATP + H(+) => 7-carboxyadenylyl-7-carbaguanine + diphosphate [RHEA:85175]
  7-carboxyadenylyl-7-carbaguanine + NH4(+) => 7-amido-7-carbaguanine + AMP + 2 H(+) [RHEA:85179]
  7-amido-7-carbaguanine + ATP => 7-iminomethyladenylyl-7-carbaguanine + diphosphate [RHEA:85183]
  7-iminomethyladenylyl-7-carbaguanine => 7-cyano-7-carbaguanine + AMP + H(+) [RHEA:85187]
  Cofactors: Zn(2+)
  Evidence for the pathway: by sequence model

Pathway: 7-cyano-7-deazaguanine biosynthesis (purine metabolism) in Pseudomonas putida (strain ATCC 700007 / DSM 6899 / JCM 31910 / BCRC 17059 / LMG 24140 / F1).
